Pathway figure: In the transformations leading up to the critical macro-cyclization, we fully anticipated the possibility of significant isomerization during activation of the trieno-acid
Paper: Total Synthesis of (+)-Sorangicin A. Amos B. Smith, et al. J Am Chem Soc. ;131(34):12109-12111. PMC2749982, S5

Caption: In the transformations leading up to the critical macro-cyclization, we fully anticipated the possibility of significant isomerization during activation of the trieno-acid. This indeed proved to be the case! However, after a careful survey, two sets of mild conditions were found to deliver the desired (Z,Z,E)-configured macrolactone (+)-19 as the major product: the Yonemitsu modification of the Yamaguchi conditions involving direct introduction at room temperature of DMAP at the outset without pre-formation of the mixed anhydride, and the Evans modified Mukaiyama protocol, employing NaHCO3 and 20 at room temperature (). Notwithstanding our initial success in solving the challenging macrolactonization, (+)-19 was contaminated with minor amounts of other geometric isomers, which proved difficult to separate. The problem appears to lie with the reversibility of a Michael addition of DMAP or iodide to the activated trieno-acid during the lactonization process. Another issue associated with Mukaiyama reagent 20 is halogen exchange to give 21, which is known to be nonreactive as an activating agent for carboxylic acid coupling. To address these issues, modified Mukaiyama reagent 22 was adopted, which possessed a non-nucleophilic counterion (i.e., tetrafluoroborate), thus mitigating the undesired Michael addition, as well as the inactivation pathway. Pleasingly, reagent 22 delivered macrolide (+)-19 in 85% yield, with minimum isomerization (ca. <4%).
